Drug: Ethaverine (INN)
KEGG drug D07926
Also called: Ethquinol (TN)

Properties
  Formula: C24H29NO4
  Exact mass: 395.2097
  Mol weight: 395.49

Efficacy
  Antispasmodic

Comment
  Papaverine derivative
  Chemical structure group: DG01238

Cross-references
  CAS: 486-47-5
  PubChem: 96024621
  PDB-CCD: VIC[PDBj]
  LigandBox: D07926
  J-GLOBAL: J6.010K
